Relations of Homo sapiens PRECSIT in Comparative Toxicogenomics Database, through Pathway Commons

PRECSIT is affected by 15-acetyldeoxynivalenol [PMID 23792671]; S-(1,2-dichlorovinyl)-L-cysteine [PMID 35811015]; aflatoxin B1 [PMID 22100608, 32234424]; benzo[a]pyrene [PMID 32234424]; bisphenol A [PMID 31601247]; fulvestrant [PMID 31601247]; lipopolysaccharide [PMID 35811015]; silicon dioxide [PMID 25895662]; temozolomide [PMID 31758290]; triclosan [PMID 30510588]; valproic acid [PMID 29154799].